The PI3K/Akt and MAP kinase pathways driven by the increasing accumulation of genetic alterations in the progression from low-grade to high-grade thyroid cancers
Genetic Alterations in the Phosphatidylinositol-3 Kinase/Akt Pathway in Thyroid Cancer. Mingzhao Xing. Thyroid. 2010 Jul;20(7):697-706. PMC2935335, FIG. 3

Schematic illustration of the PI3K/Akt and MAP kinase pathways driven by the increasing accumulation of genetic alterations in the progression from low-grade to high-grade thyroid cancers. In this model, primary genetic alterations in the MAP kinase pathway, such as the BRAF mutation, transform the thyroid cell into PTC. As the genetic alterations accumulate, particularly with those that can also activate the PI3K/Akt pathway, the cancer progresses into aggressive type, such as ATC. If primary genetic alterations, such as genetic or epigenetic silencing of PTEN, occur in the PI3K/Akt pathway, the thyroid cell is transformed into follicular thyroid tumors. As genetic alterations accumulate in this pathway, a follicular adenoma can progress into FTC when tumor invasion occurs, which can progress further into ATC when genetic alterations accumulate further, particularly if there are genetic alterations that can dually activate the PI3K/Akt and MAP kinase pathways, such as Ras mutations or genomic amplifications of the receptor tyrosine kinase genes. The increasing intensity of the gray tint in the circles represents increasing genetic alterations and the signaling pressure of the pathways in the progression from thyroid cells to benign thyroid tumors to differentiated thyroid cancers and to ATC. The figure is adapted from reference with permission. FTC, follicular thyroid cancer.

Candidate Homo sapiens genes, from OCR of the figure and alias matching: MAPK3, AKT3, MAPK8, MAPK14, MAPK12, AKT1, MAPK13, MAPK1, PIK3R5, PIK3CB, TAS2R38, MAPK9, ATM, PIK3R6, PIK3CD, BRAF, MAPK10, AKT2, MAPK11, PIK3R3, PIK3CA, PIK3R4, PIK3CG
